DNA damage-binding protein 2
KEGG ortholog K10140
Symbol: DDB2

[Pathways]
Nucleotide excision repair (map03420)
p53 signaling pathway (map04115)
Ubiquitin mediated proteolysis (map04120)
Hepatitis B (map05161)
Epstein-Barr virus infection (map05169)
Pathways in cancer (map05200)
Transcriptional misregulation in cancer (map05202)
Colorectal cancer (map05210)
Pancreatic cancer (map05212)
Endometrial cancer (map05213)
Glioma (map05214)
Thyroid cancer (map05216)
Basal cell carcinoma (map05217)
Melanoma (map05218)
Chronic myeloid leukemia (map05220)
Small cell lung cancer (map05222)
Non-small cell lung cancer (map05223)
Breast cancer (map05224)
Hepatocellular carcinoma (map05225)
Gastric cancer (map05226)

[Diseases]
Disorders of nucleotide excision repair (H00403)
Xeroderma pigmentosum (H01428)

[Functional classification]
KEGG Orthology (KO) > Brite Hierarchies > Protein families: genetic information processing > Ubiquitin system
KEGG Orthology (KO) > Brite Hierarchies > Protein families: genetic information processing > DNA repair and recombination proteins
Ubiquitin system > Ubiquitin ligases (E3) > Multi subunit type E3 > Cul4 complex > Target recognizing subunit (DCAF)
DNA repair and recombination proteins > Eukaryotic type > SSBR (single strand breaks repair) > NER (nucleotide excision repair) > GGR (global genome repair) factors > Cul4-DDB2 complex

[Genes in model organisms]
Homo sapiens (human): DDB2
Mus musculus (house mouse): Ddb2
Arabidopsis thaliana (thale cress): DDB2
Rattus norvegicus (rat): Ddb2
Danio rerio (zebrafish): ddb2
Oryza sativa japonica (Japanese rice): 4325482

[References]
Kulaksiz G et al. Xeroderma pigmentosum complementation group E protein (XPE/DDB2): purification of various complexes of XPE and analyses of their damaged DNA binding and putative DNA repair properties. Mol Cell Biol 25:9784-92 (2005) doi:10.1128/MCB.25.22.9784-9792.2005
Kapetanaki MG et al. The DDB1-CUL4ADDB2 ubiquitin ligase is deficient in xeroderma pigmentosum group E and targets histone H2A at UV-damaged DNA sites. Proc Natl Acad Sci U S A 103:2588-93 (2006) doi:10.1073/pnas.0511160103
Dualan R et al. Chromosomal localization and cDNA cloning of the genes (DDB1 and DDB2) for the p127 and p48 subunits of a human damage-specific DNA binding protein. Genomics 29:62-9 (1995) PMID:8530102
